Direct p53 effectors
Signed pathway graph from NCI-PID. Organism: Homo sapiens.

- DNA damage activates or gives rise to (+) PUMA/BCL2 subfamily; p53 (tetramer)
- DNA damage activates transcription of (+) SH2D1A; FDXR; RPS27L; maspin; CCNK; SESN1; TP73; CASP10; PCNA; PMS2; EPHA2; RCHY1; MLH1; PTGFB; TP53INP1; IRF5; TRAILR4; MIR34A; BID; PYCARD; PCBP4; SFN; CTSD; C13orf15; IGFBP3; CASP1; BCL6; NLRC4; RNF144B; RRM2B; DUSP5; TNFRSF10A; DDIT4; CASP6; CX3CL1; TAP1; ARID3A; NDRG1; SCN3B; TNFRSF10B; EDN2; MMP2; FAS; PPM1J; S100A2; APAF1
- DNA damage represses transcription of (-) TP63; TRIAP1
- p53 (tetramer) activates or gives rise to (+) p53 (tetramer)
- p53 (tetramer) activates transcription of (+) FDXR; HTT; SNAI2; PTEN; RPS27L; TP63; maspin; MDM2; C12orf5; CCNK; SH2D1A; SESN1; BNIP3L; TP73; CASP10; PCNA; PMS2; EPHA2; MET; RCHY1; TP53; MLH1; TSC2; PTGFB; LRDD; PLK3; PERP; TP53INP1; IRF5; TRAILR4; MIR34A; BID; PYCARD; PCBP4; SFN; PRKAB1; CTSD; C13orf15; IGFBP3; CASP1; BCL6; NLRC4; TRIAP1; RNF144B; ATF3; RRM2B; DUSP5; TNFRSF10A; DDIT4; CASP6; CX3CL1; TAP1; ARID3A; NDRG1; LIF; DDB2; HIC1; SCN3B; GPX1; TNFRSF10B; EDN2; MMP2; FAS; PPM1J; S100A2; APAF1; AIFM2; BTG2; DKK1; RB1; EGFR; TP53I3; TGFA; BDKRB2; PML; PMAIP1; STEAP3; CAV1; APC; BCL2L14; TYRP1; BBC3; BLIMP1; VDR; TNFRSF10C; HGF; DUSP1; MAP4K4; COL18A1; SERPINE1; RFWD2; SPP1; CDKN1A; BAX; VCAN; CCNG1; CD82; MSH2
- p53 (tetramer) represses transcription of (-) BCL2; HSPA1B; APC; BBC3; AFP; CDKN1A
- TP63 represses transcription of (-) TP63
- Ionizing Radiation activates transcription of (+) SNAI2; MDM2; C12orf5; LRDD; PLK3; PRKAB1; GPX1
- SNAI2 represses transcription of (-) BBC3
- SP1 activates transcription of (+) CAV1; APC; BBC3; BAX; CCNB1
- p53 (tetramer)/SP1 is a complex of SP1, p53 (tetramer)
- p53 (tetramer)/SP1 represses transcription of (-) CCNB1
- HDAC2 represses transcription of (-) FDXR; MDM2; DKK1; CDKN1A
- POU4F1 activates transcription of (+) CDKN1A; BCL2
- POU4F1 represses transcription of (-) PMAIP1; BAX
- Ultraviolet Radiation activates transcription of (+) MET; ATF3; GADD45A; DDB2
- Cbp/p300 activates transcription of (+) BNIP3L; BDKRB2
- GCN5-L/ADA2B/TAF9 activates transcription of (+) BBC3; GADD45A; CDKN1A
- BBC3 activates or gives rise to (+) TP53; PUMA/BCL2 subfamily
- response to stress activates transcription of (+) HTT; PTEN; TSC2
- ASPP activates transcription of (+) TP53I3; BAX
- BAK/MCL1 activates or gives rise to (+) MCL1; BAK/p53
- CSE1L activates transcription of (+) TP53I3; RRM2B
- ZNF385A activates transcription of (+) SFN; CDKN1A
- response to hypoxia activates transcription of (+) BNIP3L
- response to hypoxia represses transcription of (-) AFP
- CEBPZ activates transcription of (+) HSPA1B
- Cbp/p300/JMY activates transcription of (+) BAX
- DNA methylation represses transcription of (-) HIC1
- p53 (tetramer)/Drosha/DGCR8/p68 helicase is a complex of DNA damage, Drosha/DGCR8/p68 helicase, p53 (tetramer)
- p53 (tetramer)/Drosha/DGCR8/p68 helicase promotes (+) primary microRNA processing (process)
- E2 activates transcription of (+) LIF
- E2F1-3/DP activates transcription of (+) CAV1
- FOXA1 activates transcription of (+) AFP
- JUN activates transcription of (+) MSH2
- Lymphoid Tissue activates transcription of (+) SH2D1A
- p53 (tetramer)/NF-Y is a complex of p53 (tetramer), NF-Y
- p53 (tetramer)/NF-Y promotes (+) G2/M transition DNA damage checkpoint (process)
- POU4F2 activates transcription of (+) BAX
- p53/Cbp/p300/CARM1/PRMT1 (tetramer) is a complex of PRMT1, CARM1, Cbp/p300, p53 (tetramer)
- p53/Cbp/p300/CARM1/PRMT1 (tetramer) activates transcription of (+) GADD45A
- SMARCA4 activates transcription of (+) CDKN1A
- TRRAP activates transcription of (+) MDM2
- apoptosis activates transcription of (+) PERP
- female pregnancy activates transcription of (+) LIF
- positive regulation of NF-kappaB transcription factor activity activates transcription of (+) TP53
- TP53 activates or gives rise to (+) BAX; MCL1; BAK/p53
- BAK/p53 promotes (+) activation of caspase activity by cytochrome c (process)
- BAX promotes (+) activation of caspase activity by cytochrome c (process)
- p53/BCL2 subfamily is a complex of BCL2 subfamily, TP53
- p53/BCL2 subfamily activates or gives rise to (+) TP53; PUMA/BCL2 subfamily

Genes (120): AFP, AIFM2, APAF1, APC, ARID3A, ATF3, BAX, BBC3, BCL2, BCL2L14, BCL6, BDKRB2, BID, BNIP3L, BTG2, CARM1, CASP1, CASP10, CASP6, CAV1, CCNB1, CCNG1, CCNK, CD82, CDKN1A, CEBPZ, COL18A1, COP1, CSE1L, CTSD, CX3CL1, DDB2, DDIT4, DGCR8, DKK1, DUSP1, DUSP5, EDN2, EGFR, EPHA2, FAS, FDXR, FOXA1, GADD45A, GDF15, GPX1, HDAC2, HGF, HIC1, HSPA1B, HTT, IGFBP3, IRF5, JMY, JUN, LIF, MAP4K4, MCL1, MDM2, MET, MIR34A, MLH1, MMP2, MSH2, NDRG1, NLRC4, PCBP4, PCNA, PERP, PIDD1, PLK3, PMAIP1, PML, PMS2, POU4F1, POU4F2, PPM1J, PRDM1, PRKAB1, PRMT1, PTEN, PYCARD, RB1, RCHY1, RGCC, RNF144B, RPS27L, RRM2B, S100A2, SCN3B, SERPINB5, SERPINE1, SESN1, SFN, SH2D1A, SMARCA4, SNAI2, SP1, SPP1, STEAP3, TAF9, TAP1, TGFA, TIGAR, TNFRSF10A, TNFRSF10B, TNFRSF10C, TNFRSF10D, TP53, TP53I3, TP53INP1, TP63, TP73, TRIAP1, TRRAP, TSC2, TYRP1, VCAN, VDR, ZNF385A